iSDY_1059: Transport, Outer Membrane Porin (part 1 of 2)
Organism: Shigella dysenteriae Sd197
271 reactions and 3 genes.

reaction | equation | compartment | EC | gene rule | PMID
(R)-Propane-1,2-diol transport via diffusion (extracellular to periplasm) | (R)-Propane-1,2-diol [extracellular space] <-> (R)-Propane-1,2-diol [periplasm] | several | - | ompF [SDY_2328] or ompC [SDY_0861] | -
(S)-Propane-1,2-diol transport via diffusion (extracellular to periplasm) | (S)-Propane-1,2-diol [extracellular space] <-> (S)-Propane-1,2-diol [periplasm] | several | - | ompF [SDY_2328] or ompC [SDY_0861] | -
23cAMP transport via diffusion (extracellular to periplasm) | 2',3'-Cyclic AMP [extracellular space] <-> 2',3'-Cyclic AMP [periplasm] | several | - | ompF [SDY_2328] or ompC [SDY_0861] | -
23cCMP transport via diffusion (extracellular to periplasm) | 2',3'-Cyclic CMP [extracellular space] <-> 2',3'-Cyclic CMP [periplasm] | several | - | ompF [SDY_2328] or ompC [SDY_0861] | -
23cGMP transport via diffusion (extracellular to periplasm) | 2',3'-Cyclic GMP [extracellular space] <-> 2',3'-Cyclic GMP [periplasm] | several | - | ompF [SDY_2328] or ompC [SDY_0861] | -
23cUMP transport via diffusion (extracellular to periplasm) | 2',3'-Cyclic UMP [extracellular space] <-> 2',3'-Cyclic UMP [periplasm] | several | - | ompF [SDY_2328] or ompC [SDY_0861] | -
2,3-diaminopropionate transport via diffusion | 2,3-diaminopropionate [extracellular space] <-> 2,3-diaminopropionate [periplasm] | several | - | ompF [SDY_2328] or ompC [SDY_0861] | -
Meso-2,6-Diaminoheptanedioate transport via diffusion (extracellular to periplasm) | Meso-2,6-Diaminoheptanedioate [extracellular space] <-> Meso-2,6-Diaminoheptanedioate [periplasm] | several | - | ompF [SDY_2328] or ompC [SDY_0861] | -
LalaDgluMdap (tripeptide) transport via diffusion (extracellular to periplasm) | L-alanine-D-glutamate-meso-2,6-diaminoheptanedioate [extracellular space] <-> L-alanine-D-glutamate-meso-2,6-diaminoheptanedioate [periplasm] | several | - | ompF [SDY_2328] or ompC [SDY_0861] | -
3UMP transport via diffusion (extracellular to periplasm) | 3 UMP [extracellular space] <-> 3 UMP [periplasm] | several | - | ompF [SDY_2328] or ompC [SDY_0861] | -
4-hydroxyphenylacetaldehyde transport via diffusion (extracellular to periplasm) | 4-Hydroxyphenylacetaldehyde [extracellular space] <-> 4-Hydroxyphenylacetaldehyde [periplasm] | several | - | ompF [SDY_2328] or ompC [SDY_0861] | -
LalaDgluMdapDala (pentapeptide) transport via diffusion (extracellular to periplasm) | L-alanine-D-glutamate-meso-2,6-diaminoheptanedioate-D-alanine [extracellular space] <-> L-alanine-D-glutamate-meso-2,6-diaminoheptanedioate-D-alanine [periplasm] | several | - | ompF [SDY_2328] or ompC [SDY_0861] | -
5-Dehydro-D-gluconate transport via diffusion (extracellular to periplasm) | 5-Dehydro-D-gluconate [extracellular space] <-> 5-Dehydro-D-gluconate [periplasm] | several | - | ompF [SDY_2328] or ompC [SDY_0861] | -
Dihydroxyphenylacetaldehyde transport via diffusion (extracellular to periplasm) | 3,4-Dihydroxyphenylacetaldehyde [extracellular space] <-> 3,4-Dihydroxyphenylacetaldehyde [periplasm] | several | - | ompF [SDY_2328] or ompC [SDY_0861] | -
3AMP transport via diffusion (extracellular to periplasm) | 3 AMP [extracellular space] <-> 3 AMP [periplasm] | several | - | ompF [SDY_2328] or ompC [SDY_0861] | -
5-Methylthio-D-ribose transport via proton diffusion (extracellular to periplasm) | 5-Methylthio-D-ribose [extracellular space] <-> 5-Methylthio-D-ribose [periplasm] | several | - | ompF [SDY_2328] or ompC [SDY_0861] | -
3CMP transport via diffusion (extracellular to periplasm) | 3 CMP [extracellular space] <-> 3 CMP [periplasm] | several | - | ompF [SDY_2328] or ompC [SDY_0861] | -
3GMP transport via diffusion (extracellular to periplasm) | Guanosine 3 phosphate [extracellular space] <-> Guanosine 3 phosphate [periplasm] | several | - | ompF [SDY_2328] or ompC [SDY_0861] | -
3-hydroxypropionate transport via diffusion (extracellular to periplasm) | 3-Hydroxypropanoate [extracellular space] <-> 3-Hydroxypropanoate [periplasm] | several | - | ompF [SDY_2328] or ompC [SDY_0861] | -
4-aminobutyrate transport via diffusion (extracellular to periplasm) | 4-Aminobutanoate [extracellular space] <-> 4-Aminobutanoate [periplasm] | several | - | ompF [SDY_2328] or ompC [SDY_0861] | -
Acetoacetate transport via diffusion (extracellular to periplasm) | Acetoacetate [extracellular space] <-> Acetoacetate [periplasm] | several | - | ompF [SDY_2328] or ompC [SDY_0861] | -
Acetaldehyde transport via diffusion (extracellular to periplasm) | Acetaldehyde [extracellular space] <-> Acetaldehyde [periplasm] | several | - | ompF [SDY_2328] or ompC [SDY_0861] | -
N-acetyl-D-galactosamine 1-phosphate transport via diffusion (extracellular to periplasm) | N-Acetyl-D-galactosamine 1-phosphate [extracellular space] <-> N-Acetyl-D-galactosamine 1-phosphate [periplasm] | several | - | ompF [SDY_2328] or ompC [SDY_0861] | -
N-acetyl-D-galactosamine transport via diffusion (extracellular to periplasm) | N-Acetyl-D-galactosamine [extracellular space] <-> N-Acetyl-D-galactosamine [periplasm] | several | - | ompF [SDY_2328] or ompC [SDY_0861] | -
N-acetyl-D-glucosamine 1-phosphate transport via diffusion (extracellular to periplasm) | N-Acetyl-D-glucosamine 1-phosphate [extracellular space] <-> N-Acetyl-D-glucosamine 1-phosphate [periplasm] | several | - | ompF [SDY_2328] or ompC [SDY_0861] | -
N-Acetyl-D-glucosamine transport via diffusion (extracellular to periplasm) | N-Acetyl-D-glucosamine [extracellular space] <-> N-Acetyl-D-glucosamine [periplasm] | several | - | ompF [SDY_2328] or ompC [SDY_0861] | -
N-acetyl-D-mannosamine transport via diffusion (extracellular to periplasm) | N-Acetyl-D-mannosamine [extracellular space] <-> N-Acetyl-D-mannosamine [periplasm] | several | - | ompF [SDY_2328] or ompC [SDY_0861] | -
N-acetylmuramate transport via diffusion (extracellular to periplasm) | N-Acetylmuramate [extracellular space] -> N-Acetylmuramate [periplasm] | several | - | ompF [SDY_2328] or ompC [SDY_0861] | -
Agmatine transport via diffusion (extracellular to periplasm) | Agmatine [extracellular space] <-> Agmatine [periplasm] | several | - | ompF [SDY_2328] or ompC [SDY_0861] | -
O-Acetyl-L-serine transport via diffusion (extracellular to periplasm) | O-Acetyl-L-serine [extracellular space] <-> O-Acetyl-L-serine [periplasm] | several | - | ompC [SDY_0861] or ompF [SDY_2328] | -
Acetate transport via diffusion (extracellular to periplasm) | Acetate [extracellular space] <-> Acetate [periplasm] | several | - | ompF [SDY_2328] or ompC [SDY_0861] | -
Alpha-ketoglutarate transport via diffusion (extracellular to periplasm) | 2-Oxoglutarate [extracellular space] <-> 2-Oxoglutarate [periplasm] | several | - | ompF [SDY_2328] or ompC [SDY_0861] | -
D-alanyl-D-alanine (DalaDala) transport via diffusion (extracellular to periplasm) | D-Alanyl-D-alanine [extracellular space] <-> D-Alanyl-D-alanine [periplasm] | several | - | ompF [SDY_2328] or ompC [SDY_0861] | -
Adenine transport via diffusion (extracellular to periplasm) | Adenine [extracellular space] <-> Adenine [periplasm] | several | - | ompF [SDY_2328] or ompC [SDY_0861] | -
L-alanine transport via diffusion (extracellular to periplasm) | L-Alanine [extracellular space] <-> L-Alanine [periplasm] | several | - | ompF [SDY_2328] or ompC [SDY_0861] | -
Allantoin transport via diffusion (extracellular to periplasm) | Allantoin [extracellular space] <-> Allantoin [periplasm] | several | - | ompF [SDY_2328] or ompC [SDY_0861] | -
Allose transport via diffusion (extracellular to periplasm) | D-Allose [extracellular space] <-> D-Allose [periplasm] | several | - | ompF [SDY_2328] or ompC [SDY_0861] | -
AMP transport via diffusion (extracellular to periplasm) | AMP [extracellular space] <-> AMP [periplasm] | several | - | ompC [SDY_0861] or ompF [SDY_2328] | -
GlcNAc-anhMurNAc transport via diffusion (extracellular to periplasm) | N-Acetyl-D-glucosamine(anhydrous)N-Acetylmuramic acid [extracellular space] <-> N-Acetyl-D-glucosamine(anhydrous)N-Acetylmuramic acid [periplasm] | several | - | ompF [SDY_2328] or ompC [SDY_0861] | -
Cadmium (Cd+2) transport via diffusion (extracellular to periplasm) | Cadmium [extracellular space] <-> Cadmium [periplasm] | several | - | ompF [SDY_2328] or ompC [SDY_0861] | -
L-Cysteinylglycine transport via diffusion (extracellular to periplasm) | Cys Gly [extracellular space] <-> Cys Gly [periplasm] | several | - | ompF [SDY_2328] or ompC [SDY_0861] | -
Choline transport via diffusion (extracellular to periplasm) | Choline [extracellular space] <-> Choline [periplasm] | several | - | ompF [SDY_2328] or ompC [SDY_0861] | -
L-asparagine transport via diffusion (extracellular to periplasm) | L-Asparagine [extracellular space] <-> L-Asparagine [periplasm] | several | - | ompF [SDY_2328] or ompC [SDY_0861] | -
Chitobiose transport via diffusion (extracellular to periplasm) | N,N'-diacetylchitobiose [extracellular space] <-> N,N'-diacetylchitobiose [periplasm] | several | - | ompC [SDY_0861] or ompF [SDY_2328] | -
Citrate transport via diffusion (extracellular to periplasm) | Citrate [extracellular space] <-> Citrate [periplasm] | several | - | ompF [SDY_2328] or ompC [SDY_0861] | -
Arbutin transport via diffusion (extracellular to periplasm) | Arbutin [extracellular space] -> Arbutin [periplasm] | several | - | ompC [SDY_0861] or ompF [SDY_2328] | -
Arsenite transport via diffusion (extracellular to periplasm) | Arsenite [extracellular space] <-> Arsenite [periplasm] | several | - | ompF [SDY_2328] or ompC [SDY_0861] | -
L-arabinose transport via diffusion (extracellular to periplasm) | L-Arabinose [extracellular space] <-> L-Arabinose [periplasm] | several | - | ompF [SDY_2328] or ompC [SDY_0861] | -
Chloride (Cl-1) transport via diffusion (extracellular to periplasm) | Chloride [extracellular space] <-> Chloride [periplasm] | several | - | ompF [SDY_2328] or ompC [SDY_0861] | -
CMP transport via diffusion (extracellular to periplasm) | CMP [extracellular space] <-> CMP [periplasm] | several | - | ompF [SDY_2328] or ompC [SDY_0861] | -
Chloramphenicol transport via diffusion (extracellular to periplasm) | Chloramphenicol [extracellular space] <-> Chloramphenicol [periplasm] | several | - | ompC [SDY_0861] or ompF [SDY_2328] | -
CO2 transport via diffusion (extracellular to periplasm) | CO2 [extracellular space] <-> CO2 [periplasm] | several | - | ompF [SDY_2328] or ompC [SDY_0861] | -
L-arginine transport via diffusion (extracellular to periplasm) | L-Arginine [extracellular space] <-> L-Arginine [periplasm] | several | - | ompF [SDY_2328] or ompC [SDY_0861] | -
Cobalt (Co+2) transport via diffusion (extracellular to periplasm) | Co2+ [extracellular space] <-> Co2+ [periplasm] | several | - | ompF [SDY_2328] or ompC [SDY_0861] | -
L-ascorbate transport via diffusion (extracellular to periplasm) | L-Ascorbate [extracellular space] <-> L-Ascorbate [periplasm] | several | - | ompF [SDY_2328] or ompC [SDY_0861] | -
D-Alanine transport via diffusion (extracellular to periplasm) | D-Alanine [extracellular space] <-> D-Alanine [periplasm] | several | - | ompF [SDY_2328] or ompC [SDY_0861] | -
D-carnitine transport via diffusion (extracellular to periplasm) | D-Carnitine [extracellular space] <-> D-Carnitine [periplasm] | several | - | ompC [SDY_0861] or ompF [SDY_2328] | -
DAMP transport via diffusion (extracellular to periplasm) | DAMP [extracellular space] <-> DAMP [periplasm] | several | - | ompF [SDY_2328] or ompC [SDY_0861] | -
L-carnitine transport via diffusion (extracellular to periplasm) | L-Carnitine [extracellular space] <-> L-Carnitine [periplasm] | several | - | ompF [SDY_2328] or ompC [SDY_0861] | -
1,5-Diaminopentane transport via diffusion (extracellular to periplasm) | 1,5-Diaminopentane [extracellular space] <-> 1,5-Diaminopentane [periplasm] | several | - | ompF [SDY_2328] or ompC [SDY_0861] | -
Cytosine transport via diffusion (extracellular to periplasm) | Cytosine [extracellular space] <-> Cytosine [periplasm] | several | - | ompF [SDY_2328] or ompC [SDY_0861] | -
Decanoate transport via diffusion (extracellular to periplasm) | Decanoate (n-C10:0) [extracellular space] <-> Decanoate (n-C10:0) [periplasm] | several | - | ompF [SDY_2328] or ompC [SDY_0861] | -
DCMP transport via diffusion (extracellular to periplasm) | DCMP [extracellular space] <-> DCMP [periplasm] | several | - | ompF [SDY_2328] or ompC [SDY_0861] | -
Copper (Cu+2) transport via diffusion (extracellular to periplasm) | Copper [extracellular space] <-> Copper [periplasm] | several | - | ompC [SDY_0861] or ompF [SDY_2328] | -
Copper (Cu+1) transport via diffusion (extracellular to periplasm) | Cu+ [extracellular space] <-> Cu+ [periplasm] | several | - | ompF [SDY_2328] or ompC [SDY_0861] | -
2-dehydro-3-deoxy-D-gluconate transport via diffusion (extracellular to periplasm) | 2-Dehydro-3-deoxy-D-gluconate [extracellular space] <-> 2-Dehydro-3-deoxy-D-gluconate [periplasm] | several | - | ompF [SDY_2328] or ompC [SDY_0861] | -
Cyanide transport via diffusion (extracellular to periplasm) | Hydrogen cyanide [extracellular space] <-> Hydrogen cyanide [periplasm] | several | - | ompF [SDY_2328] or ompC [SDY_0861] | -
Cyanate transport via diffusion (extracellular to periplasm) | Cyanate [extracellular space] <-> Cyanate [periplasm] | several | - | ompF [SDY_2328] or ompC [SDY_0861] | -
DGMP transport via diffusion (extracellular to periplasm) | DGMP [extracellular space] <-> DGMP [periplasm] | several | - | ompF [SDY_2328] or ompC [SDY_0861] | -
D-cysteine transport via diffusion (extracellular to periplasm) | D-Cysteine [extracellular space] <-> D-Cysteine [periplasm] | several | - | ompF [SDY_2328] or ompC [SDY_0861] | -
Deoxyguanosine transport via diffusion (extracellular to periplasm) | Deoxyguanosine [extracellular space] <-> Deoxyguanosine [periplasm] | several | - | ompF [SDY_2328] or ompC [SDY_0861] | -
Dihydroxyacetone transport via diffusion (extracellular to periplasm) | Dihydroxyacetone [extracellular space] <-> Dihydroxyacetone [periplasm] | several | - | ompF [SDY_2328] or ompC [SDY_0861] | -
L-cysteine transport via diffusion (extracellular to periplasm) | L-Cysteine [extracellular space] <-> L-Cysteine [periplasm] | several | - | ompF [SDY_2328] or ompC [SDY_0861] | -
L-aspartate transport via diffusion (extracellular to periplasm) | L-Aspartate [extracellular space] <-> L-Aspartate [periplasm] | several | - | ompF [SDY_2328] or ompC [SDY_0861] | -
Cytidine transport via diffusion (extracellular to periplasm) | Cytidine [extracellular space] <-> Cytidine [periplasm] | several | - | ompF [SDY_2328] or ompC [SDY_0861] | -
D-lactate transport via diffusion (extracellular to periplasm) | D-Lactate [extracellular space] <-> D-Lactate [periplasm] | several | - | ompF [SDY_2328] or ompC [SDY_0861] | -
DIMP transport via diffusion (extracellular to periplasm) | DIMP C10H12N4O7P [extracellular space] <-> DIMP C10H12N4O7P [periplasm] | several | - | ompF [SDY_2328] or ompC [SDY_0861] | -
Deoxyinosine transport via diffusion (extracellular to periplasm) | Deoxyinosine [extracellular space] <-> Deoxyinosine [periplasm] | several | - | ompF [SDY_2328] or ompC [SDY_0861] | -
Dimethyl sulfoxide transport via diffusion (extracellular to periplasm) | Dimethyl sulfoxide [extracellular space] <-> Dimethyl sulfoxide [periplasm] | several | - | ompF [SDY_2328] or ompC [SDY_0861] | -
Dimethyl sulfide transport via diffusion (extracellular to periplasm) | Dimethyl sulfide [extracellular space] <-> Dimethyl sulfide [periplasm] | several | - | ompF [SDY_2328] or ompC [SDY_0861] | -
Dopamine transport via diffusion (extracellular to periplasm) | Dopamine [extracellular space] <-> Dopamine [periplasm] | several | - | ompF [SDY_2328] or ompC [SDY_0861] | -
Doxorubicin transport via diffusion (extracellular to periplasm) | Doxorubicin [extracellular space] <-> Doxorubicin [periplasm] | several | - | ompC [SDY_0861] or ompF [SDY_2328] | -
D-serine transport via diffusion (extracellular to periplasm) | D-Serine [extracellular space] <-> D-Serine [periplasm] | several | - | ompF [SDY_2328] or ompC [SDY_0861] | -
DTMP transport via diffusion (extracellular to periplasm) | DTMP [extracellular space] <-> DTMP [periplasm] | several | - | ompF [SDY_2328] or ompC [SDY_0861] | -
DUMP transport via diffusion (extracellular to periplasm) | DUMP [extracellular space] <-> DUMP [periplasm] | several | - | ompF [SDY_2328] or ompC [SDY_0861] | -
Beta-alanine transport via diffusion (extracellular to periplasm) | Beta-Alanine [extracellular space] <-> Beta-Alanine [periplasm] | several | - | ompF [SDY_2328] or ompC [SDY_0861] | -
Ethanolamine transport via diffusion (extracellular) | Ethanolamine [extracellular space] <-> Ethanolamine [periplasm] | several | - | ompF [SDY_2328] or ompC [SDY_0861] | -
Ethanesulfonate transport via diffusion (extracellular to periplasm) | Ethanesulfonate [extracellular space] <-> Ethanesulfonate [periplasm] | several | - | ompF [SDY_2328] or ompC [SDY_0861] | -
Ethanol transport via diffusion (extracellular to periplasm) | Ethanol [extracellular space] <-> Ethanol [periplasm] | several | - | ompF [SDY_2328] or ompC [SDY_0861] | -
Fructose 6-phosphate transport via diffusion (extracellular to periplasm) | D-Fructose 6-phosphate [extracellular space] <-> D-Fructose 6-phosphate [periplasm] | several | - | ompF [SDY_2328] or ompC [SDY_0861] | -
Biotin transport via diffusion (extracellular to periplasm) | Biotin [extracellular space] <-> Biotin [periplasm] | several | - | ompC [SDY_0861] or ompF [SDY_2328] | -
Formaldehyde transport via diffusion (extracellular to periplasm) | Formaldehyde [extracellular space] <-> Formaldehyde [periplasm] | several | - | ompF [SDY_2328] or ompC [SDY_0861] | -
Butanesulfonate transport via diffusion (extracellular to periplasm) | Butanesulfonate [extracellular space] <-> Butanesulfonate [periplasm] | several | - | ompF [SDY_2328] or ompC [SDY_0861] | -
Butyrate transport via diffusion (extracellular to periplasm) | Butyrate (n-C4:0) [extracellular space] <-> Butyrate (n-C4:0) [periplasm] | several | - | ompF [SDY_2328] or ompC [SDY_0861] | -
Formate transport via diffusion (extracellular to periplasm) | Formate [extracellular space] <-> Formate [periplasm] | several | - | ompF [SDY_2328] or ompC [SDY_0861] | -
Fructoselysine transporter via diffusion (extracellular) | Fructoselysine [extracellular space] <-> Fructoselysine [periplasm] | several | - | ompF [SDY_2328] or ompC [SDY_0861] | -
D-fructuronate transport via diffusion (extracellular) | D-Fructuronate [extracellular space] <-> D-Fructuronate [periplasm] | several | - | ompF [SDY_2328] or ompC [SDY_0861] | -
Iron (II) transport via diffusion (extracellular to periplasm) | Fe2+ [extracellular space] <-> Fe2+ [periplasm] | several | - | ompF [SDY_2328] or ompC [SDY_0861] | -
D-fructose transport via diffusion (extracellular to periplasm) | D-Fructose [extracellular space] <-> D-Fructose [periplasm] | several | - | ompF [SDY_2328] or ompC [SDY_0861] | -
L-fucose transport via diffusion (extracellular to periplasm) | L-Fucose [extracellular space] <-> L-Fucose [periplasm] | several | - | ompF [SDY_2328] or ompC [SDY_0861] | -
Fumarate transport via diffusion (extracellular to periplasm) | Fumarate [extracellular space] <-> Fumarate [periplasm] | several | - | ompF [SDY_2328] or ompC [SDY_0861] | -
Fusidic acid transport via diffusion (extracellular to periplasm) | Fusidic acid [extracellular space] <-> Fusidic acid [periplasm] | several | - | ompC [SDY_0861] or ompF [SDY_2328] | -
Iron (III) transport via diffusion (extracellular to periplasm) | Iron (Fe3+) [extracellular space] <-> Iron (Fe3+) [periplasm] | several | - | ompF [SDY_2328] or ompC [SDY_0861] | -
D-glucose 1-phosphate transport via diffusion | D-Glucose 1-phosphate [extracellular space] <-> D-Glucose 1-phosphate [periplasm] | several | - | ompF [SDY_2328] or ompC [SDY_0861] | -
Calcium (Ca+2) transport via diffusion (extracellular to periplasm) | Calcium [extracellular space] <-> Calcium [periplasm] | several | 3.6.3.8 | ompF [SDY_2328] or ompC [SDY_0861] | -
Glycero-3-phosphocholine transport via diffusion (extracellular to periplasm) | Sn-Glycero-3-phosphocholine [extracellular space] <-> Sn-Glycero-3-phosphocholine [periplasm] | several | - | ompF [SDY_2328] or ompC [SDY_0861] | -
D-glucarate transport via diffusion (extracellular to periplasm) | D-Glucarate [extracellular space] <-> D-Glucarate [periplasm] | several | - | ompF [SDY_2328] or ompC [SDY_0861] | -
D-glucuronate 1-phosphate transport via diffusion (extracellular to periplasm) | D-Glucuronate 1-phosphate [extracellular space] <-> D-Glucuronate 1-phosphate [periplasm] | several | - | ompF [SDY_2328] or ompC [SDY_0861] | -
D-glucuronat transport via diffusion (extracellular to periplasm) | D-Glucuronate [extracellular space] <-> D-Glucuronate [periplasm] | several | - | ompF [SDY_2328] or ompC [SDY_0861] | -
Glycero-3-phosphoethanolamine transport via diffusion (extracellular to periplasm) | Sn-Glycero-3-phosphoethanolamine [extracellular space] <-> Sn-Glycero-3-phosphoethanolamine [periplasm] | several | - | ompF [SDY_2328] or ompC [SDY_0861] | -
Glycerophoglycerol transport via diffusion (extracellular to periplasm) | Glycerophosphoglycerol [extracellular space] <-> Glycerophosphoglycerol [periplasm] | several | - | ompF [SDY_2328] or ompC [SDY_0861] | -
Glycero-3-phospho-1-inositol transport via diffusion (extracellular to periplasm) | Sn-Glycero-3-phospho-1-inositol [extracellular space] <-> Sn-Glycero-3-phospho-1-inositol [periplasm] | several | - | ompF [SDY_2328] or ompC [SDY_0861] | -
Glycerophosphserine transport via diffusion (extracellular to periplasm) | Glycerophosphoserine [extracellular space] <-> Glycerophosphoserine [periplasm] | several | - | ompF [SDY_2328] or ompC [SDY_0861] | -
Glucose transport via diffusion (extracellular to periplasm) | D-Glucose [extracellular space] <-> D-Glucose [periplasm] | several | - | ompF [SDY_2328] or ompC [SDY_0861] | -
L-glutamine transport via diffusion (extracellular to periplasm) | L-Glutamine [extracellular space] <-> L-Glutamine [periplasm] | several | - | ompF [SDY_2328] or ompC [SDY_0861] | -
Glucose 6-phosphate transport via diffusion (extracellular to periplasm) | D-Glucose 6-phosphate [extracellular space] <-> D-Glucose 6-phosphate [periplasm] | several | - | ompF [SDY_2328] or ompC [SDY_0861] | -
D-galactose 1-phosphate transport via diffusion (extracellular to periplasm) | Alpha-D-Galactose 1-phosphate [extracellular space] <-> Alpha-D-Galactose 1-phosphate [periplasm] | several | - | ompF [SDY_2328] or ompC [SDY_0861] | -
Beta D-galactose transport via diffusion (extracellular to periplasm) | Beta D-Galactose [extracellular space] <-> Beta D-Galactose [periplasm] | several | - | ompF [SDY_2328] or ompC [SDY_0861] | -
L-galactonate transport via diffusion (extracellular to periplasm) | L-Galactonate [extracellular space] <-> L-Galactonate [periplasm] | several | - | ompC [SDY_0861] or ompF [SDY_2328] | -
D-galactonate transport via diffusion (extracellular to periplasm) | D-Galactonate [extracellular space] <-> D-Galactonate [periplasm] | several | - | ompF [SDY_2328] or ompC [SDY_0861] | -
D-galactarte transport via diffusion (extracellular to periplasm) | D-Galactarate [extracellular space] <-> D-Galactarate [periplasm] | several | - | ompF [SDY_2328] or ompC [SDY_0861] | -
L-glutamate transport via diffusion (extracellular to periplasm) | L-Glutamate [extracellular space] <-> L-Glutamate [periplasm] | several | - | ompF [SDY_2328] or ompC [SDY_0861] | -
Glyceraldehyde transport via diffusion (extracellular to periplasm) | D-Glyceraldehyde [extracellular space] <-> D-Glyceraldehyde [periplasm] | several | - | ompF [SDY_2328] or ompC [SDY_0861] | -
Galactitol transport via diffusion (extracellular to periplasm) | Galactitol [extracellular space] <-> Galactitol [periplasm] | several | - | ompF [SDY_2328] or ompC [SDY_0861] | -
D-galacturonate transport via diffusion (extracellular to periplasm) | D-Galacturonate [extracellular space] <-> D-Galacturonate [periplasm] | several | - | ompF [SDY_2328] or ompC [SDY_0861] | -
D-galactose transport via diffusion (extracellular to periplasm) | D-Galactose [extracellular space] <-> D-Galactose [periplasm] | several | - | ompF [SDY_2328] or ompC [SDY_0861] | -
D-glucosamine 6-phosphate transport via diffusion (extracellular to periplasm) | D-Glucosamine 6-phosphate [extracellular space] <-> D-Glucosamine 6-phosphate [periplasm] | several | - | ompF [SDY_2328] or ompC [SDY_0861] | -
D-glucosamine transport via diffusion (extracellular to periplasm) | D-Glucosamine [extracellular space] <-> D-Glucosamine [periplasm] | several | - | ompF [SDY_2328] or ompC [SDY_0861] | -
Glycine betaine transport via diffusion (extracellular to periplasm) | Glycine betaine [extracellular space] <-> Glycine betaine [periplasm] | several | - | ompF [SDY_2328] or ompC [SDY_0861] | -
Glycerol-2-phosphate transport via diffusion (extracellular to periplasm) | Glycerol 2-phosphate [extracellular space] <-> Glycerol 2-phosphate [periplasm] | several | - | ompC [SDY_0861] or ompF [SDY_2328] | -
Glycerol-3-phosphate transport via diffusion (extracellular to periplasm) | Glycerol 3-phosphate [extracellular space] <-> Glycerol 3-phosphate [periplasm] | several | - | ompF [SDY_2328] or ompC [SDY_0861] | -
Gamma-butyrobetaine transport via diffusion (extracellular to periplasm) | Gamma-butyrobetaine [extracellular space] <-> Gamma-butyrobetaine [periplasm] | several | - | ompF [SDY_2328] or ompC [SDY_0861] | -
D-glycerate transport via diffusion (extracellular to periplasm) | (R)-Glycerate [extracellular space] <-> (R)-Glycerate [periplasm] | several | - | ompF [SDY_2328] or ompC [SDY_0861] | -